Curated chemical-gene interactions, Comparative Toxicogenomics Database
Organism: Rattus norvegicus

Interactions in context:
- the compound inhibits the reaction [2-chloro-5-nitrobenzanilide promotes the reaction [Particulate Matter results in increased expression of CD40 protein]] (PMID 24192212)
- the compound inhibits the reaction [2-chloro-5-nitrobenzanilide promotes the reaction [Vehicle Emissions results in increased expression of CD40 protein]] (PMID 24192212)
- the compound inhibits the reaction [Vehicle Emissions results in increased expression of CD40 protein] (PMID 24192212)
- the compound inhibits the reaction [2-chloro-5-nitrobenzanilide promotes the reaction [Particulate Matter results in increased expression of CD40LG protein]] (PMID 24192212)
- the compound inhibits the reaction [2-chloro-5-nitrobenzanilide promotes the reaction [Vehicle Emissions results in increased expression of CD40LG protein]] (PMID 24192212)
- the compound inhibits the reaction [Particulate Matter results in increased expression of CD40LG protein] (PMID 24192212)
- the compound inhibits the reaction [Vehicle Emissions results in increased expression of CD40LG protein] (PMID 24192212)
- the compound inhibits the reaction [2-chloro-5-nitrobenzanilide promotes the reaction [Particulate Matter results in increased expression of ICAM1 protein]] (PMID 24192212)
- the compound inhibits the reaction [2-chloro-5-nitrobenzanilide promotes the reaction [Vehicle Emissions results in increased expression of ICAM1 protein]] (PMID 24192212)
- the compound inhibits the reaction [Particulate Matter results in increased expression of ICAM1 protein] (PMID 24192212)
- the compound inhibits the reaction [Vehicle Emissions results in increased expression of ICAM1 protein] (PMID 24192212)
- the compound inhibits the reaction [2-chloro-5-nitrobenzanilide promotes the reaction [Particulate Matter results in increased expression of IL6 protein]] (PMID 24192212)
- the compound inhibits the reaction [2-chloro-5-nitrobenzanilide promotes the reaction [Vehicle Emissions results in increased expression of IL6 protein]] (PMID 24192212)
- the compound inhibits the reaction [Particulate Matter results in increased expression of IL6 protein] (PMID 24192212)
- the compound inhibits the reaction [Vehicle Emissions results in increased expression of IL6 protein] (PMID 24192212)
- the compound inhibits the reaction [2-chloro-5-nitrobenzanilide promotes the reaction [Particulate Matter results in increased expression of ITGB3 protein]] (PMID 24192212)
- the compound inhibits the reaction [2-chloro-5-nitrobenzanilide promotes the reaction [Vehicle Emissions results in increased expression of ITGB3 protein]] (PMID 24192212)
- the compound inhibits the reaction [Particulate Matter results in increased expression of ITGB3 protein] (PMID 24192212)
- the compound inhibits the reaction [Vehicle Emissions results in increased expression of ITGB3 protein] (PMID 24192212)
- the compound inhibits the reaction [2-chloro-5-nitrobenzanilide promotes the reaction [Particulate Matter results in increased expression of MMP9 protein]] (PMID 24192212)
- the compound inhibits the reaction [2-chloro-5-nitrobenzanilide promotes the reaction [Vehicle Emissions results in increased expression of MMP9 protein]] (PMID 24192212)
- the compound inhibits the reaction [Particulate Matter results in increased expression of MMP9 protein] (PMID 24192212)
- the compound inhibits the reaction [Vehicle Emissions results in increased expression of MMP9 protein] (PMID 24192212)
- the compound inhibits the reaction [2-chloro-5-nitrobenzanilide promotes the reaction [Particulate Matter results in decreased expression of PPARG protein]] (PMID 24192212)
- the compound inhibits the reaction [2-chloro-5-nitrobenzanilide promotes the reaction [Vehicle Emissions results in decreased expression of PPARG protein]] (PMID 24192212)
- the compound inhibits the reaction [Particulate Matter results in decreased expression of PPARG protein] (PMID 24192212)
- the compound inhibits the reaction [Vehicle Emissions results in decreased expression of PPARG protein] (PMID 24192212)
- the compound inhibits the reaction [2-chloro-5-nitrobenzanilide promotes the reaction [Particulate Matter results in decreased activity of PRKACA protein]] (PMID 24192212)
- the compound inhibits the reaction [2-chloro-5-nitrobenzanilide promotes the reaction [Vehicle Emissions results in decreased activity of PRKACA protein]] (PMID 24192212)
- the compound inhibits the reaction [Particulate Matter results in decreased activity of PRKACA protein] (PMID 24192212)
- the compound inhibits the reaction [Vehicle Emissions results in decreased activity of PRKACA protein] (PMID 24192212)
- the compound inhibits the reaction [2-chloro-5-nitrobenzanilide promotes the reaction [Particulate Matter results in increased expression of TNF protein]] (PMID 24192212)
- the compound inhibits the reaction [2-chloro-5-nitrobenzanilide promotes the reaction [Vehicle Emissions results in increased expression of TNF protein]] (PMID 24192212)
- the compound inhibits the reaction [Particulate Matter results in increased expression of TNF protein] (PMID 24192212)
- the compound inhibits the reaction [Vehicle Emissions results in increased expression of TNF protein] (PMID 24192212)
- the compound inhibits the reaction [2-chloro-5-nitrobenzanilide promotes the reaction [Particulate Matter results in increased expression of VCAM1 protein]] (PMID 24192212)
- the compound inhibits the reaction [2-chloro-5-nitrobenzanilide promotes the reaction [Vehicle Emissions results in increased expression of VCAM1 protein]] (PMID 24192212)
- the compound inhibits the reaction [Particulate Matter results in increased expression of VCAM1 protein] (PMID 24192212)
- the compound inhibits the reaction [Vehicle Emissions results in increased expression of VCAM1 protein] (PMID 24192212)

Effects on cell and tissue processes:
- the compound inhibits the reaction [2-chloro-5-nitrobenzanilide promotes the reaction [Particulate Matter results in decreased cAMP biosynthetic process]], in Blood Platelets (PMID 24192212)
- the compound inhibits the reaction [2-chloro-5-nitrobenzanilide promotes the reaction [Vehicle Emissions results in decreased cAMP biosynthetic process]], in Blood Platelets (PMID 24192212)
- the compound inhibits the reaction [Particulate Matter results in decreased cAMP biosynthetic process], in Blood Platelets (PMID 24192212)
- the compound inhibits the reaction [Vehicle Emissions results in decreased cAMP biosynthetic process], in Blood Platelets (PMID 24192212)
- the compound inhibits the reaction [2-chloro-5-nitrobenzanilide promotes the reaction [Particulate Matter promotes the reaction [Adenosine Diphosphate results in increased platelet aggregation]]], in Blood Platelets (PMID 24192212)
- the compound inhibits the reaction [2-chloro-5-nitrobenzanilide promotes the reaction [Vehicle Emissions promotes the reaction [Adenosine Diphosphate results in increased platelet aggregation]]], in Blood Platelets (PMID 24192212)
- the compound inhibits the reaction [Particulate Matter promotes the reaction [Adenosine Diphosphate results in increased platelet aggregation]], in Blood Platelets (PMID 24192212)
- the compound inhibits the reaction [Vehicle Emissions promotes the reaction [Adenosine Diphosphate results in increased platelet aggregation]], in Blood Platelets (PMID 24192212)
- the compound inhibits the reaction [2-chloro-5-nitrobenzanilide promotes the reaction [Particulate Matter results in increased platelet formation]], in Plasma (PMID 24192212)
- the compound inhibits the reaction [2-chloro-5-nitrobenzanilide promotes the reaction [Vehicle Emissions results in increased platelet formation]], in Plasma (PMID 24192212)
- the compound inhibits the reaction [Particulate Matter results in increased platelet formation], in Plasma (PMID 24192212)
- the compound inhibits the reaction [Vehicle Emissions results in increased platelet formation], in Plasma (PMID 24192212)

Compound: hydroxysafflor yellow A (MeSH C085278)
